A KEGG ortholog group

[Reactions catalysed]
  ATP + Folinic acid + H+ <=> ADP + Orthophosphate + 5,10-Methenyltetrahydrofolate (R02301)

[Pathways]
  One carbon pool by folate (map00670)
  Metabolic pathways (map01100)
  Folate transport and metabolism (map04981)

[Diseases]
  Neurodevelopmental disorder with microcephaly (H02461)

[Functional classification]
  Enzymes > 6. Ligases > 6.3  Forming carbon-nitrogen bonds > 6.3.3  Cyclo-ligases > 6.3.3.2  this ortholog

Name of this ortholog: 5-formyltetrahydrofolate cyclo-ligase
KEGG ortholog K01934
Symbol: MTHFS
EC: 6.3.3.2

[Genes in model organisms]
  Homo sapiens (human): ST20-MTHFS, MTHFS
  Mus musculus (house mouse): Mthfsl, Mthfs
  Drosophila melanogaster (fruit fly): Mthfs
  Caenorhabditis elegans (nematode): Y106G6E.4
  Saccharomyces cerevisiae (budding yeast): FAU1
  Arabidopsis thaliana (thale cress): COG0212, 5-FCL
  Escherichia coli K-12 MG1655: fau
  Bacillus subtilis subsp. subtilis 168: yqgN
  Rattus norvegicus (rat): Mthfs
  Danio rerio (zebrafish): mthfs
  Schizosaccharomyces pombe (fission yeast): fau1
  Oryza sativa japonica (Japanese rice): 4343714, 4351605
  Mycobacterium tuberculosis H37Rv: Rv0992c
  Pseudomonas aeruginosa PAO1: PA5228
  Synechocystis sp. PCC 6803: sll1643

[Cross-references]
  COG: COG0212
  GO: 0030272

[References]
  Dayan A et al. Cloning and characterization of the human 5,10-methenyltetrahydrofolate synthetase-encoding cDNA. Gene 165:307-11 (1995) PMID:8522195
